Organism: Erwinia carotovora subsp. atroseptica SCRI1043
Source: RegPrecise 3
Regulator type: Transcription factor
Regulation mode: repressor
Size: 5 genes in 4 operons
Method: comparative genomics reconstruction; positions are relative to the first gene's start codon

Regulated operons:
- lfaR. Site: AAATTGGTTTACCAAATT at -176 (score 6). Genes: lfaR (ECA1966): periplasmic binding protein/LacI transcriptional regulator.
- lfaT-lfaA. Site: AATTTGGTAAACCAATTT at -162 (score 5.9). Genes: lfaT (ECA1967): Putative MFS superfamily hexuronate transporter; lfaA (ECA1968): Alpha-glucosidase (EC 3.2.1.20).
- uxuA. Site: TAATTGGTCAATCAATTT at -109 (score 5.2). Genes: uxuA (ECA1093): Mannonate dehydratase (EC 4.2.1.8).
- exuR. Site: TAAGTGGTATAACAAATC at -98 (score 4.5). Genes: exuR (ECA0643): exu regulon transcriptional regulator.

Regulon: UxuR regulon
Biological process: Glucuronate utilization
Effector: Glucuronate
Regulator family: GntR/Others
Regulator locus tag: ECA1092
Regulog: UxuR - Enterobacteriales
